N-Glycan biosynthesis
Source: KEGG, through Pathway Commons. Organism: Saccharomyces cerevisiae.
Linked maps: Fructose and mannose metabolism; Glycosylphosphatidylinositol(GPI)-anchor biosynthesis; Various types of N-glycan biosynthesis
Pathway Commons derived these pairs by rule from the database's reactions. Any PMIDs belong to those reactions, and may not test the pair.

Network:
- ALG1 catalyses a step that precedes the step catalysed by ALG11, ALG13, ALG14; ALG2 [PMID 10704531, 12684507, 14709599, 14973778, 14973782].
- ALG11 catalyses a step that precedes the step catalysed by ALG1, ALG2, ALG3.
- ALG12 catalyses a step that precedes the step catalysed by ALG3, ALG5, ALG6, ALG8; ALG9 [PMID 11983712, 12030331, 15148656, 15945070, 16859551].
- ALG13 catalyses a step that precedes the step catalysed by ALG1, ALG5.
- ALG14 catalyses a step that precedes the step catalysed by ALG1 [PMID 10704531, 14709599, 14973778, 14973782, 16100110]; ALG5.
- ALG2 catalyses a step that precedes the step catalysed by ALG11 [PMID 11278778, 16878994, 19282279]; ALG1.
- ALG3 catalyses a step that precedes the step catalysed by ALG11, ALG12, ALG5, ALG6, ALG8; ALG9 [PMID 12030331, 12200473, 15148656, 15840742, 15945070, 16859551].
- ALG5 catalyses a step that precedes the step catalysed by ALG12, ALG13, ALG14, ALG3, ALG6, ALG8, ALG9.
- ALG6 catalyses a step that precedes the step catalysed by ALG12, ALG3, ALG5, ALG9; ALG8 [PMID 10359825, 15235028, 16007612].
- ALG8 catalyses a step that precedes the step catalysed by ALG12, ALG3, ALG5, ALG6, ALG9.
- ALG9 catalyses a step that precedes the step catalysed by ALG12 [PMID 11983712, 12030331, 15148656, 15945070, 16859551]; ALG3, ALG5, ALG8; ALG6 [PMID 10359825, 12030331, 15148656, 15945070, 16007612, 16859551].
- N,N'-diacetylchitobiosyldiphosphodolichol is consumed under control of ALG1, ALG13, ALG14.
- Each of dolichyl diphosphate, glycan G00008, N-\{alpha-Glc-(1->2)-alpha-Glc-(1->3)-alpha-Glc-(1->3)-alpha-Man-(1->2)-alpha-Man-(1->2)-alpha-Man-(1->3)-[alpha-Man-(1->2)-alpha-Man-(1->3)-[alpha-Man-(1->2)-alpha-Man-(1->6)]-alpha-Man-(1->6)]-beta-Man-(1->4)-beta-GlcNAc-(1->4)-beta-GlcNAc\}-L-Asn residue is consumed under control of OST4.
- dolichyl D-mannosyl phosphate is consumed under control of ALG12 [PMID 11983712]; ALG3 [PMID 12200473, 15840742]; ALG9 [PMID 12030331, 15148656, 15945070, 16859551].
- dolichyl beta-D-glucosyl phosphate is consumed under control of ALG5; ALG6 [PMID 10359825, 16007612]; ALG8 [PMID 15235028, 16007612].
- GDP-alpha-D-mannose is consumed under control of ALG11 [PMID 11278778]; ALG1 [PMID 10704531, 14709599, 14973778, 14973782]; ALG2 [PMID 12684507, 16878994, 19282279].
- dolichyl phosphate is consumed under control of ALG12, ALG3, ALG6, ALG8, ALG9; ALG5 [PMID 10359825].
- Each of UDP-N-acetyl-alpha-D-glucosamine, N-acetyl-D-glucosaminyldiphosphodolichol is consumed under control of ALG13; ALG14 [PMID 16100110].
- Each of GDP, GDP-mannose is consumed under control of ALG1, ALG11, ALG2.
- UDP is consumed under control of ALG13, ALG14, ALG5.
- UDP-D-glucose is consumed under control of ALG5 [PMID 10359825].
- beta-D-mannosyldiacetylchitobiosyldiphosphodolichol is consumed under control of ALG1; ALG2 [PMID 12684507].
- alpha-D-mannosyl-beta-D-mannosyldiacetylchitobiosyldiphosphodolichol is consumed under control of ALG2.
- gl:G00006 is consumed under control of ALG11, ALG3.
- alpha-Man-(1->2)-alpha-Man-(1->2)-alpha-Man-(1->3)-[alpha-Man-(1->2)-alpha-Man-(1->3)-[alpha-Man-(1->2)-alpha-Man-(1->6)]-alpha-Man-(1->6)]-beta-Man-(1->4)-beta-GlcNAc-(1->4)-alpha-GlcNAc(PP-Dol) is consumed under control of ALG6 [PMID 10359825, 16007612]; ALG9.
- UDPglucose is consumed under control of ALG5.
- glycan G10599 is consumed under control of ALG8.
- gl:G00006 is consumed under control of ALG11; ALG3 [PMID 12200473, 15840742].
- alpha-D-Man-(1->3)-[alpha-D-Man-(1->6)]-beta-D-Man-(1->4)-beta-D-GlcNAc-(1->4)-2-alpha-D-GlcNAc(PP-Dol) is consumed under control of ALG11 [PMID 11278778]; ALG2.
- alpha-Man-(1->2)-alpha-Man-(1->2)-alpha-Man-(1->3)-[alpha-Man-(1->2)-alpha-Man-(1->3)-alpha-Man-(1->6)]-beta-Man-(1->4)-beta-GlcNAc-(1->4)-alpha-GlcNAc(PP-Dol) is consumed under control of ALG12 [PMID 11983712]; ALG9.
- alpha-Man-(1->2)-alpha-Man-(1->2)-alpha-Man-(1->3)-[alpha-Man-(1->6)-[alpha-Man-(1->2)-alpha-Man-(1->3)]-alpha-Man-(1->6)]-beta-Man-(1->4)-beta-GlcNAc-(1->4)-alpha-GlcNAc(PP-Dol) is consumed under control of ALG12; ALG9 [PMID 12030331, 15148656, 15945070, 16859551].
- N,N'-diacetylchitobiosyldiphosphodolichol is used to produce GDP, N-acetyl-D-glucosaminyldiphosphodolichol, UDP-N-acetyl-alpha-D-glucosamine, beta-D-mannosyldiacetylchitobiosyldiphosphodolichol.
- dolichyl diphosphate is used to produce dolichyl phosphate [PMID 6243292]; glycan G00008.
- dolichyl D-mannosyl phosphate is used to produce dolichyl phosphate [PMID 8861954, 11983712, 12030331, 12200473, 15148656, 15840742 and 2 more]; alpha-Man-(1->2)-alpha-Man-(1->2)-alpha-Man-(1->3)-[alpha-Man-(1->2)-alpha-Man-(1->3)-[alpha-Man-(1->2)-alpha-Man-(1->6)]-alpha-Man-(1->6)]-beta-Man-(1->4)-beta-GlcNAc-(1->4)-alpha-GlcNAc(PP-Dol), alpha-Man-(1->2)-alpha-Man-(1->2)-alpha-Man-(1->3)-[alpha-Man-(1->2)-alpha-Man-(1->3)-alpha-Man-(1->6)]-beta-Man-(1->4)-beta-GlcNAc-(1->4)-alpha-GlcNAc(PP-Dol) [PMID 12030331, 15148656, 15945070, 16859551]; alpha-Man-(1->2)-alpha-Man-(1->2)-alpha-Man-(1->3)-[alpha-Man-(1->6)-[alpha-Man-(1->2)-alpha-Man-(1->3)]-alpha-Man-(1->6)]-beta-Man-(1->4)-beta-GlcNAc-(1->4)-alpha-GlcNAc(PP-Dol) [PMID 11983712].
- dolichyl beta-D-glucosyl phosphate is used to produce dolichyl phosphate [PMID 9597543, 10359825, 10694380, 12913004, 15235028, 16007612 and 1 more]; UDP-D-glucose, UDPglucose; glycan G00008 [PMID 9597543]; glycan G10599 [PMID 15235028, 16007612].
- GDP-alpha-D-mannose is used to produce GDP, alpha-D-mannosyl-beta-D-mannosyldiacetylchitobiosyldiphosphodolichol, gl:G00006; beta-D-mannosyldiacetylchitobiosyldiphosphodolichol [PMID 10704531, 14709599, 14973778, 14973782]; gl:G00006 [PMID 11278778]; alpha-D-Man-(1->3)-[alpha-D-Man-(1->6)]-beta-D-Man-(1->4)-beta-D-GlcNAc-(1->4)-2-alpha-D-GlcNAc(PP-Dol) [PMID 16878994, 19282279].
- dolichol is used to produce CDP, dolichyl phosphate [PMID 12213788, 17273964].
- dolichyl phosphate is used to produce CTP, alpha-Man-(1->2)-alpha-Man-(1->2)-alpha-Man-(1->3)-[alpha-Man-(1->2)-alpha-Man-(1->3)-[alpha-Man-(1->2)-alpha-Man-(1->6)]-alpha-Man-(1->6)]-beta-Man-(1->4)-beta-GlcNAc-(1->4)-alpha-GlcNAc(PP-Dol), alpha-Man-(1->2)-alpha-Man-(1->2)-alpha-Man-(1->3)-[alpha-Man-(1->2)-alpha-Man-(1->3)-alpha-Man-(1->6)]-beta-Man-(1->4)-beta-GlcNAc-(1->4)-alpha-GlcNAc(PP-Dol), alpha-Man-(1->2)-alpha-Man-(1->2)-alpha-Man-(1->3)-[alpha-Man-(1->6)-[alpha-Man-(1->2)-alpha-Man-(1->3)]-alpha-Man-(1->6)]-beta-Man-(1->4)-beta-GlcNAc-(1->4)-alpha-GlcNAc(PP-Dol), dolichol, dolichyl D-mannosyl phosphate, gl:G00006, glycan G10599; UDP, dolichyl beta-D-glucosyl phosphate [PMID 10359825]; N-acetyl-D-glucosaminyldiphosphodolichol, uridine 5'-monophosphate [PMID 9451016, 12872255, 22742743].
- UDP-N-acetyl-alpha-D-glucosamine is used to produce N,N'-diacetylchitobiosyldiphosphodolichol; N-acetyl-D-glucosaminyldiphosphodolichol, uridine 5'-monophosphate [PMID 9451016, 12872255, 22742743]; UDP [PMID 16100110].
- uridine 5'-monophosphate is used to produce UDP-N-acetyl-alpha-D-glucosamine, dolichyl phosphate.
- CDP is used to produce dolichol; CTP [PMID 1851158, 9488696, 10799505, 11277919, 12972261, 13211603 and 1 more].
- GDP is used to produce GDP-alpha-D-mannose, GDP-mannose, N,N'-diacetylchitobiosyldiphosphodolichol, alpha-D-Man-(1->3)-[alpha-D-Man-(1->6)]-beta-D-Man-(1->4)-beta-D-GlcNAc-(1->4)-2-alpha-D-GlcNAc(PP-Dol), alpha-D-mannosyl-beta-D-mannosyldiacetylchitobiosyldiphosphodolichol, beta-D-mannosyldiacetylchitobiosyldiphosphodolichol.
- UDP is used to produce N-acetyl-D-glucosaminyldiphosphodolichol, UDP-D-glucose, UDP-N-acetyl-alpha-D-glucosamine, UDPglucose, dolichyl phosphate.
- CTP is used to produce dolichyl phosphate [PMID 12213788, 17273964]; CDP [PMID 1851158, 8995405, 9364474, 9488696, 9556635, 10510450 and 12 more].
- UDP-D-glucose is used to produce dolichyl beta-D-glucosyl phosphate [PMID 10359825]; UDP [PMID 9346895, 9691087, 10359825, 19699667, 20357282, 22248338].
- N-acetyl-D-glucosaminyldiphosphodolichol is used to produce N,N'-diacetylchitobiosyldiphosphodolichol, UDP-N-acetyl-alpha-D-glucosamine, dolichyl phosphate; UDP [PMID 16100110].
- beta-D-mannosyldiacetylchitobiosyldiphosphodolichol is used to produce GDP, GDP-alpha-D-mannose, GDP-mannose, N,N'-diacetylchitobiosyldiphosphodolichol, alpha-D-mannosyl-beta-D-mannosyldiacetylchitobiosyldiphosphodolichol.
- alpha-D-mannosyl-beta-D-mannosyldiacetylchitobiosyldiphosphodolichol is used to produce GDP, GDP-alpha-D-mannose, GDP-mannose, alpha-D-Man-(1->3)-[alpha-D-Man-(1->6)]-beta-D-Man-(1->4)-beta-D-GlcNAc-(1->4)-2-alpha-D-GlcNAc(PP-Dol), beta-D-mannosyldiacetylchitobiosyldiphosphodolichol.
- gl:G00006 is used to produce GDP-alpha-D-mannose, GDP-mannose, dolichyl phosphate.
- alpha-Man-(1->2)-alpha-Man-(1->2)-alpha-Man-(1->3)-[alpha-Man-(1->2)-alpha-Man-(1->3)-[alpha-Man-(1->2)-alpha-Man-(1->6)]-alpha-Man-(1->6)]-beta-Man-(1->4)-beta-GlcNAc-(1->4)-alpha-GlcNAc(PP-Dol) is used to produce alpha-Man-(1->2)-alpha-Man-(1->2)-alpha-Man-(1->3)-[alpha-Man-(1->6)-[alpha-Man-(1->2)-alpha-Man-(1->3)]-alpha-Man-(1->6)]-beta-Man-(1->4)-beta-GlcNAc-(1->4)-alpha-GlcNAc(PP-Dol), dolichyl D-mannosyl phosphate; dolichyl phosphate [PMID 10359825, 16007612].
- Glucose is used to produce N-\{alpha-Glc-(1->2)-alpha-Glc-(1->3)-alpha-Glc-(1->3)-alpha-Man-(1->2)-alpha-Man-(1->2)-alpha-Man-(1->3)-[alpha-Man-(1->2)-alpha-Man-(1->3)-[alpha-Man-(1->2)-alpha-Man-(1->6)]-alpha-Man-(1->6)]-beta-Man-(1->4)-beta-GlcNAc-(1->4)-beta-GlcNAc\}-L-Asn residue, N-\{alpha-Glc-(1->3)-alpha-Glc-(1->3)-alpha-Man-(1->2)-alpha-Man-(1->2)-alpha-Man-(1->3)-[alpha-Man-(1->2)-alpha-Man-(1->3)-[alpha-Man-(1->2)-alpha-Man-(1->6)]-alpha-Man-(1->6)]-beta-Man-(1->4)-beta-GlcNAc-(1->4)-beta-GlcNAc\}-L-Asn residue, N-\{alpha-Glc-(1->3)-alpha-Man-(1->2)-alpha-Man-(1->2)-alpha-Man-(1->3)-[alpha-Man-(1->2)-alpha-Man-(1->3)-[alpha-Man-(1->2)-alpha-Man-(1->6)]-alpha-Man-(1->6)]-beta-Man-(1->4)-beta-GlcNAc-(1->4)-beta-GlcNAc\}-L-Asn residue.
- UDPglucose is used to produce UDP, dolichyl beta-D-glucosyl phosphate.
- glycan G00008 is used to produce N-\{alpha-Glc-(1->2)-alpha-Glc-(1->3)-alpha-Glc-(1->3)-alpha-Man-(1->2)-alpha-Man-(1->2)-alpha-Man-(1->3)-[alpha-Man-(1->2)-alpha-Man-(1->3)-[alpha-Man-(1->2)-alpha-Man-(1->6)]-alpha-Man-(1->6)]-beta-Man-(1->4)-beta-GlcNAc-(1->4)-beta-GlcNAc\}-L-Asn residue, dolichyl beta-D-glucosyl phosphate, dolichyl diphosphate, glycan G10599.
- glycan G10599 is used to produce dolichyl beta-D-glucosyl phosphate; dolichyl phosphate, glycan G00008 [PMID 9597543].
- gl:G00006 is used to produce GDP-alpha-D-mannose, GDP-mannose; dolichyl phosphate [PMID 12200473, 15840742].
- alpha-D-Man-(1->3)-[alpha-D-Man-(1->6)]-beta-D-Man-(1->4)-beta-D-GlcNAc-(1->4)-2-alpha-D-GlcNAc(PP-Dol) is used to produce GDP, GDP-alpha-D-mannose, GDP-mannose, alpha-D-mannosyl-beta-D-mannosyldiacetylchitobiosyldiphosphodolichol.
- N-\{alpha-Glc-(1->3)-alpha-Man-(1->2)-alpha-Man-(1->2)-alpha-Man-(1->3)-[alpha-Man-(1->2)-alpha-Man-(1->3)-[alpha-Man-(1->2)-alpha-Man-(1->6)]-alpha-Man-(1->6)]-beta-Man-(1->4)-beta-GlcNAc-(1->4)-beta-GlcNAc\}-L-Asn residue is used to produce Glucose, N-\{alpha-Glc-(1->3)-alpha-Glc-(1->3)-alpha-Man-(1->2)-alpha-Man-(1->2)-alpha-Man-(1->3)-[alpha-Man-(1->2)-alpha-Man-(1->3)-[alpha-Man-(1->2)-alpha-Man-(1->6)]-alpha-Man-(1->6)]-beta-Man-(1->4)-beta-GlcNAc-(1->4)-beta-GlcNAc\}-L-Asn residue.
- N-\{alpha-Glc-(1->3)-alpha-Glc-(1->3)-alpha-Man-(1->2)-alpha-Man-(1->2)-alpha-Man-(1->3)-[alpha-Man-(1->2)-alpha-Man-(1->3)-[alpha-Man-(1->2)-alpha-Man-(1->6)]-alpha-Man-(1->6)]-beta-Man-(1->4)-beta-GlcNAc-(1->4)-beta-GlcNAc\}-L-Asn residue is used to produce Glucose, N-\{alpha-Glc-(1->2)-alpha-Glc-(1->3)-alpha-Glc-(1->3)-alpha-Man-(1->2)-alpha-Man-(1->2)-alpha-Man-(1->3)-[alpha-Man-(1->2)-alpha-Man-(1->3)-[alpha-Man-(1->2)-alpha-Man-(1->6)]-alpha-Man-(1->6)]-beta-Man-(1->4)-beta-GlcNAc-(1->4)-beta-GlcNAc\}-L-Asn residue, N-\{alpha-Glc-(1->3)-alpha-Man-(1->2)-alpha-Man-(1->2)-alpha-Man-(1->3)-[alpha-Man-(1->2)-alpha-Man-(1->3)-[alpha-Man-(1->2)-alpha-Man-(1->6)]-alpha-Man-(1->6)]-beta-Man-(1->4)-beta-GlcNAc-(1->4)-beta-GlcNAc\}-L-Asn residue.
- N-\{alpha-Glc-(1->2)-alpha-Glc-(1->3)-alpha-Glc-(1->3)-alpha-Man-(1->2)-alpha-Man-(1->2)-alpha-Man-(1->3)-[alpha-Man-(1->2)-alpha-Man-(1->3)-[alpha-Man-(1->2)-alpha-Man-(1->6)]-alpha-Man-(1->6)]-beta-Man-(1->4)-beta-GlcNAc-(1->4)-beta-GlcNAc\}-L-Asn residue is used to produce Glucose, N-\{alpha-Glc-(1->3)-alpha-Glc-(1->3)-alpha-Man-(1->2)-alpha-Man-(1->2)-alpha-Man-(1->3)-[alpha-Man-(1->2)-alpha-Man-(1->3)-[alpha-Man-(1->2)-alpha-Man-(1->6)]-alpha-Man-(1->6)]-beta-Man-(1->4)-beta-GlcNAc-(1->4)-beta-GlcNAc\}-L-Asn residue, glycan G00008.
- alpha-Man-(1->2)-alpha-Man-(1->2)-alpha-Man-(1->3)-[alpha-Man-(1->2)-alpha-Man-(1->3)-alpha-Man-(1->6)]-beta-Man-(1->4)-beta-GlcNAc-(1->4)-alpha-GlcNAc(PP-Dol) is used to produce dolichyl D-mannosyl phosphate; alpha-Man-(1->2)-alpha-Man-(1->2)-alpha-Man-(1->3)-[alpha-Man-(1->6)-[alpha-Man-(1->2)-alpha-Man-(1->3)]-alpha-Man-(1->6)]-beta-Man-(1->4)-beta-GlcNAc-(1->4)-alpha-GlcNAc(PP-Dol), dolichyl phosphate [PMID 11983712].
- alpha-Man-(1->2)-alpha-Man-(1->2)-alpha-Man-(1->3)-[alpha-Man-(1->6)-[alpha-Man-(1->2)-alpha-Man-(1->3)]-alpha-Man-(1->6)]-beta-Man-(1->4)-beta-GlcNAc-(1->4)-alpha-GlcNAc(PP-Dol) is used to produce alpha-Man-(1->2)-alpha-Man-(1->2)-alpha-Man-(1->3)-[alpha-Man-(1->2)-alpha-Man-(1->3)-alpha-Man-(1->6)]-beta-Man-(1->4)-beta-GlcNAc-(1->4)-alpha-GlcNAc(PP-Dol), dolichyl D-mannosyl phosphate; alpha-Man-(1->2)-alpha-Man-(1->2)-alpha-Man-(1->3)-[alpha-Man-(1->2)-alpha-Man-(1->3)-[alpha-Man-(1->2)-alpha-Man-(1->6)]-alpha-Man-(1->6)]-beta-Man-(1->4)-beta-GlcNAc-(1->4)-alpha-GlcNAc(PP-Dol), dolichyl phosphate [PMID 12030331, 15148656, 15945070, 16859551].
- GDP-mannose is used to produce GDP, alpha-D-Man-(1->3)-[alpha-D-Man-(1->6)]-beta-D-Man-(1->4)-beta-D-GlcNAc-(1->4)-2-alpha-D-GlcNAc(PP-Dol), alpha-D-mannosyl-beta-D-mannosyldiacetylchitobiosyldiphosphodolichol, beta-D-mannosyldiacetylchitobiosyldiphosphodolichol, gl:G00006.
- ALG1 controls production of GDP, GDP-alpha-D-mannose, GDP-mannose, N,N'-diacetylchitobiosyldiphosphodolichol; beta-D-mannosyldiacetylchitobiosyldiphosphodolichol [PMID 10704531, 14709599, 14973778, 14973782].
- ALG11 controls production of GDP, GDP-alpha-D-mannose, GDP-mannose, alpha-D-Man-(1->3)-[alpha-D-Man-(1->6)]-beta-D-Man-(1->4)-beta-D-GlcNAc-(1->4)-2-alpha-D-GlcNAc(PP-Dol), gl:G00006; gl:G00006 [PMID 11278778].
- ALG12 controls production of alpha-Man-(1->2)-alpha-Man-(1->2)-alpha-Man-(1->3)-[alpha-Man-(1->2)-alpha-Man-(1->3)-alpha-Man-(1->6)]-beta-Man-(1->4)-beta-GlcNAc-(1->4)-alpha-GlcNAc(PP-Dol), dolichyl D-mannosyl phosphate; alpha-Man-(1->2)-alpha-Man-(1->2)-alpha-Man-(1->3)-[alpha-Man-(1->6)-[alpha-Man-(1->2)-alpha-Man-(1->3)]-alpha-Man-(1->6)]-beta-Man-(1->4)-beta-GlcNAc-(1->4)-alpha-GlcNAc(PP-Dol), dolichyl phosphate [PMID 11983712].
- ALG13 controls production of N,N'-diacetylchitobiosyldiphosphodolichol, N-acetyl-D-glucosaminyldiphosphodolichol, UDP, UDP-N-acetyl-alpha-D-glucosamine.
- ALG14 controls production of N,N'-diacetylchitobiosyldiphosphodolichol, N-acetyl-D-glucosaminyldiphosphodolichol, UDP-N-acetyl-alpha-D-glucosamine; UDP [PMID 16100110].
- ALG2 controls production of GDP, GDP-alpha-D-mannose, GDP-mannose, alpha-D-mannosyl-beta-D-mannosyldiacetylchitobiosyldiphosphodolichol, beta-D-mannosyldiacetylchitobiosyldiphosphodolichol; alpha-D-Man-(1->3)-[alpha-D-Man-(1->6)]-beta-D-Man-(1->4)-beta-D-GlcNAc-(1->4)-2-alpha-D-GlcNAc(PP-Dol) [PMID 16878994, 19282279].
- ALG3 controls production of dolichyl D-mannosyl phosphate, gl:G00006; dolichyl phosphate [PMID 12200473, 15840742].
- ALG5 controls production of UDP, dolichyl beta-D-glucosyl phosphate [PMID 10359825]; UDP-D-glucose, UDPglucose, dolichyl phosphate.
- ALG6 controls production of alpha-Man-(1->2)-alpha-Man-(1->2)-alpha-Man-(1->3)-[alpha-Man-(1->2)-alpha-Man-(1->3)-[alpha-Man-(1->2)-alpha-Man-(1->6)]-alpha-Man-(1->6)]-beta-Man-(1->4)-beta-GlcNAc-(1->4)-alpha-GlcNAc(PP-Dol), dolichyl beta-D-glucosyl phosphate; dolichyl phosphate [PMID 10359825, 16007612].
- ALG8 controls production of dolichyl beta-D-glucosyl phosphate; dolichyl phosphate, glycan G10599 [PMID 15235028, 16007612].
- ALG9 controls production of alpha-Man-(1->2)-alpha-Man-(1->2)-alpha-Man-(1->3)-[alpha-Man-(1->6)-[alpha-Man-(1->2)-alpha-Man-(1->3)]-alpha-Man-(1->6)]-beta-Man-(1->4)-beta-GlcNAc-(1->4)-alpha-GlcNAc(PP-Dol), dolichyl D-mannosyl phosphate; alpha-Man-(1->2)-alpha-Man-(1->2)-alpha-Man-(1->3)-[alpha-Man-(1->2)-alpha-Man-(1->3)-[alpha-Man-(1->2)-alpha-Man-(1->6)]-alpha-Man-(1->6)]-beta-Man-(1->4)-beta-GlcNAc-(1->4)-alpha-GlcNAc(PP-Dol), alpha-Man-(1->2)-alpha-Man-(1->2)-alpha-Man-(1->3)-[alpha-Man-(1->2)-alpha-Man-(1->3)-alpha-Man-(1->6)]-beta-Man-(1->4)-beta-GlcNAc-(1->4)-alpha-GlcNAc(PP-Dol), dolichyl phosphate [PMID 12030331, 15148656, 15945070, 16859551].
- MNS1 controls production of alpha-D-mannose; N-\{alpha-Man-(1->3)-[alpha-Man-(1->3)-[alpha-Man-(1->6)]-alpha-Man-(1->6)]-beta-Man-(1->4)-beta-GlcNAc-(1->4)-beta-GlcNac\}-L-Asn residue [PMID 10915796].
- OST4 controls production of N-\{alpha-Glc-(1->2)-alpha-Glc-(1->3)-alpha-Glc-(1->3)-alpha-Man-(1->2)-alpha-Man-(1->2)-alpha-Man-(1->3)-[alpha-Man-(1->2)-alpha-Man-(1->3)-[alpha-Man-(1->2)-alpha-Man-(1->6)]-alpha-Man-(1->6)]-beta-Man-(1->4)-beta-GlcNAc-(1->4)-beta-GlcNAc\}-L-Asn residue, dolichyl diphosphate, glycan G00008.
- N,N'-diacetylchitobiosyldiphosphodolichol reacts with GDP-alpha-D-mannose, GDP-mannose, UDP.
- dolichyl diphosphate reacts with N-\{alpha-Glc-(1->2)-alpha-Glc-(1->3)-alpha-Glc-(1->3)-alpha-Man-(1->2)-alpha-Man-(1->2)-alpha-Man-(1->3)-[alpha-Man-(1->2)-alpha-Man-(1->3)-[alpha-Man-(1->2)-alpha-Man-(1->6)]-alpha-Man-(1->6)]-beta-Man-(1->4)-beta-GlcNAc-(1->4)-beta-GlcNAc\}-L-Asn residue.
- dolichyl D-mannosyl phosphate reacts with gl:G00006; gl:G00006 [PMID 12200473, 15840742]; alpha-Man-(1->2)-alpha-Man-(1->2)-alpha-Man-(1->3)-[alpha-Man-(1->2)-alpha-Man-(1->3)-alpha-Man-(1->6)]-beta-Man-(1->4)-beta-GlcNAc-(1->4)-alpha-GlcNAc(PP-Dol) [PMID 11983712]; alpha-Man-(1->2)-alpha-Man-(1->2)-alpha-Man-(1->3)-[alpha-Man-(1->6)-[alpha-Man-(1->2)-alpha-Man-(1->3)]-alpha-Man-(1->6)]-beta-Man-(1->4)-beta-GlcNAc-(1->4)-alpha-GlcNAc(PP-Dol) [PMID 12030331, 15148656, 15945070, 16859551].
- dolichyl beta-D-glucosyl phosphate reacts with UDP; alpha-Man-(1->2)-alpha-Man-(1->2)-alpha-Man-(1->3)-[alpha-Man-(1->2)-alpha-Man-(1->3)-[alpha-Man-(1->2)-alpha-Man-(1->6)]-alpha-Man-(1->6)]-beta-Man-(1->4)-beta-GlcNAc-(1->4)-alpha-GlcNAc(PP-Dol) [PMID 10359825, 16007612]; glycan G10599 [PMID 9597543].
- GDP-alpha-D-mannose reacts with beta-D-mannosyldiacetylchitobiosyldiphosphodolichol [PMID 12684507]; GDP-mannose, alpha-D-mannosyl-beta-D-mannosyldiacetylchitobiosyldiphosphodolichol; alpha-D-Man-(1->3)-[alpha-D-Man-(1->6)]-beta-D-Man-(1->4)-beta-D-GlcNAc-(1->4)-2-alpha-D-GlcNAc(PP-Dol) [PMID 11278778].
- dolichol reacts with CTP [PMID 12213788, 17273964].
- dolichyl phosphate reacts with UDP-N-acetyl-alpha-D-glucosamine [PMID 9451016, 12872255, 22742743]; CDP, UDPglucose, alpha-Man-(1->2)-alpha-Man-(1->2)-alpha-Man-(1->3)-[alpha-Man-(1->2)-alpha-Man-(1->3)-[alpha-Man-(1->2)-alpha-Man-(1->6)]-alpha-Man-(1->6)]-beta-Man-(1->4)-beta-GlcNAc-(1->4)-alpha-GlcNAc(PP-Dol), alpha-Man-(1->2)-alpha-Man-(1->2)-alpha-Man-(1->3)-[alpha-Man-(1->2)-alpha-Man-(1->3)-alpha-Man-(1->6)]-beta-Man-(1->4)-beta-GlcNAc-(1->4)-alpha-GlcNAc(PP-Dol), alpha-Man-(1->2)-alpha-Man-(1->2)-alpha-Man-(1->3)-[alpha-Man-(1->6)-[alpha-Man-(1->2)-alpha-Man-(1->3)]-alpha-Man-(1->6)]-beta-Man-(1->4)-beta-GlcNAc-(1->4)-alpha-GlcNAc(PP-Dol), glycan G00008, glycan G10599; UDP-D-glucose [PMID 10359825].
- UDP-N-acetyl-alpha-D-glucosamine reacts with N-acetyl-D-glucosaminyldiphosphodolichol [PMID 16100110].
- uridine 5'-monophosphate reacts with N-acetyl-D-glucosaminyldiphosphodolichol.
- GDP reacts with alpha-D-Man-(1->3)-[alpha-D-Man-(1->6)]-beta-D-Man-(1->4)-beta-D-GlcNAc-(1->4)-2-alpha-D-GlcNAc(PP-Dol), alpha-D-mannosyl-beta-D-mannosyldiacetylchitobiosyldiphosphodolichol, beta-D-mannosyldiacetylchitobiosyldiphosphodolichol, gl:G00006.
- Each of beta-D-mannosyldiacetylchitobiosyldiphosphodolichol, alpha-D-mannosyl-beta-D-mannosyldiacetylchitobiosyldiphosphodolichol, alpha-D-Man-(1->3)-[alpha-D-Man-(1->6)]-beta-D-Man-(1->4)-beta-D-GlcNAc-(1->4)-2-alpha-D-GlcNAc(PP-Dol) reacts with GDP-mannose.
- Glucose reacts with N-\{alpha-Glc-(1->3)-alpha-Glc-(1->3)-alpha-Man-(1->2)-alpha-Man-(1->2)-alpha-Man-(1->3)-[alpha-Man-(1->2)-alpha-Man-(1->3)-[alpha-Man-(1->2)-alpha-Man-(1->6)]-alpha-Man-(1->6)]-beta-Man-(1->4)-beta-GlcNAc-(1->4)-beta-GlcNAc\}-L-Asn residue, N-\{alpha-Glc-(1->3)-alpha-Man-(1->2)-alpha-Man-(1->2)-alpha-Man-(1->3)-[alpha-Man-(1->2)-alpha-Man-(1->3)-[alpha-Man-(1->2)-alpha-Man-(1->6)]-alpha-Man-(1->6)]-beta-Man-(1->4)-beta-GlcNAc-(1->4)-beta-GlcNAc\}-L-Asn residue.
- Each of ALG12, ALG3 interacts with ALG9.
- ALG6 interacts with ALG8.

Genes (13): ALG1, ALG11, ALG12, ALG13, ALG14, ALG2, ALG3, ALG5, ALG6, ALG8, ALG9, MNS1, OST4
Small molecules (32): CDP; CTP; GDP; GDP-alpha-D-mannose; GDP-mannose; Glucose; N,N'-diacetylchitobiosyldiphosphodolichol; N-\{alpha-Glc-(1->2)-alpha-Glc-(1->3)-alpha-Glc-(1->3)-alpha-Man-(1->2)-alpha-Man-(1->2)-alpha-Man-(1->3)-[alpha-Man-(1->2)-alpha-Man-(1->3)-[alpha-Man-(1->2)-alpha-Man-(1->6)]-alpha-Man-(1->6)]-beta-Man-(1->4)-beta-GlcNAc-(1->4)-beta-GlcNAc\}-L-Asn residue; N-\{alpha-Glc-(1->3)-alpha-Glc-(1->3)-alpha-Man-(1->2)-alpha-Man-(1->2)-alpha-Man-(1->3)-[alpha-Man-(1->2)-alpha-Man-(1->3)-[alpha-Man-(1->2)-alpha-Man-(1->6)]-alpha-Man-(1->6)]-beta-Man-(1->4)-beta-GlcNAc-(1->4)-beta-GlcNAc\}-L-Asn residue; N-\{alpha-Glc-(1->3)-alpha-Man-(1->2)-alpha-Man-(1->2)-alpha-Man-(1->3)-[alpha-Man-(1->2)-alpha-Man-(1->3)-[alpha-Man-(1->2)-alpha-Man-(1->6)]-alpha-Man-(1->6)]-beta-Man-(1->4)-beta-GlcNAc-(1->4)-beta-GlcNAc\}-L-Asn residue; N-\{alpha-Man-(1->3)-[alpha-Man-(1->3)-[alpha-Man-(1->6)]-alpha-Man-(1->6)]-beta-Man-(1->4)-beta-GlcNAc-(1->4)-beta-GlcNac\}-L-Asn residue; N-acetyl-D-glucosaminyldiphosphodolichol; UDP; UDP-D-glucose; UDP-N-acetyl-alpha-D-glucosamine; UDPglucose; alpha-D-Man-(1->3)-[alpha-D-Man-(1->6)]-beta-D-Man-(1->4)-beta-D-GlcNAc-(1->4)-2-alpha-D-GlcNAc(PP-Dol); alpha-D-mannose; alpha-D-mannosyl-beta-D-mannosyldiacetylchitobiosyldiphosphodolichol; alpha-Man-(1->2)-alpha-Man-(1->2)-alpha-Man-(1->3)-[alpha-Man-(1->2)-alpha-Man-(1->3)-[alpha-Man-(1->2)-alpha-Man-(1->6)]-alpha-Man-(1->6)]-beta-Man-(1->4)-beta-GlcNAc-(1->4)-alpha-GlcNAc(PP-Dol); alpha-Man-(1->2)-alpha-Man-(1->2)-alpha-Man-(1->3)-[alpha-Man-(1->2)-alpha-Man-(1->3)-alpha-Man-(1->6)]-beta-Man-(1->4)-beta-GlcNAc-(1->4)-alpha-GlcNAc(PP-Dol); alpha-Man-(1->2)-alpha-Man-(1->2)-alpha-Man-(1->3)-[alpha-Man-(1->6)-[alpha-Man-(1->2)-alpha-Man-(1->3)]-alpha-Man-(1->6)]-beta-Man-(1->4)-beta-GlcNAc-(1->4)-alpha-GlcNAc(PP-Dol); beta-D-mannosyldiacetylchitobiosyldiphosphodolichol; dolichol; dolichyl D-mannosyl phosphate; dolichyl beta-D-glucosyl phosphate; dolichyl diphosphate; dolichyl phosphate; gl:G00006; glycan G00008; glycan G10599; uridine 5'-monophosphate